1,2-di-(9Z,12Z,15Z-octadecatrienoyl)-sn-glycero-3-phospho-N-methylethanolamine + S-adenosyl-L-methionine = 1,2-di-(9Z,12Z,15Z-octadecatrienoyl)-sn-glycero-3-phospho-N,N-dimethylethanolamine + S-adenosyl-L-homocysteine + H(+)
Rhea reaction RHEA:70755

Participants:
- 1,2-di-(9Z,12Z,15Z-octadecatrienoyl)-sn-glycero-3-phospho-N-methylethanolamine [1,2-di-(9Z,12Z,15Z-octadecatrienoyl)-sn-glycero-3-phospho-N-methylethanolamine zwitterion]: CHEBI:189859; formula C42H72NO8P, charge 0; SMILES CC/C=C\C/C=C\C/C=C\CCCCCCCC(=O)OC[C@H](COP(=O)([O-])OCC[NH2+]C)OC(=O)CCCCCCC/C=C\C/C=C\C/C=C\CC
- S-adenosyl-L-methionine [S-adenosyl-L-methionine zwitterion]: CHEBI:59789; formula C15H23N6O5S, charge 1; SMILES C[S+](CC[C@H]([NH3+])C(=O)[O-])C[C@H]1O[C@@H](n2cnc3c(N)ncnc32)[C@H](O)[C@@H]1O
- 1,2-di-(9Z,12Z,15Z-octadecatrienoyl)-sn-glycero-3-phospho-N,N-dimethylethanolamine [1,2-di-(9Z,12Z,15Z-octadecatrienoyl)-sn-glycero-3-phospho-N,N-dimethylethanolamine zwitterion]: CHEBI:189860; formula C43H74NO8P, charge 0; SMILES CC/C=C\C/C=C\C/C=C\CCCCCCCC(=O)OC[C@H](COP(=O)([O-])OCC[NH+](C)C)OC(=O)CCCCCCC/C=C\C/C=C\C/C=C\CC
- S-adenosyl-L-homocysteine [S-adenosyl-L-homocysteine zwitterion]: CHEBI:57856; formula C14H20N6O5S, charge 0; SMILES Nc1ncnc2c1ncn2[C@@H]1O[C@H](CSCC[C@H]([NH3+])C(=O)[O-])[C@@H](O)[C@H]1O
- H(+) [hydron]: CHEBI:15378; formula H, charge 1; SMILES [H+]
Reaction SMILES (left to right): CC/C=C\C/C=C\C/C=C\CCCCCCCC(=O)OC[C@H](COP(=O)([O-])OCC[NH2+]C)OC(=O)CCCCCCC/C=C\C/C=C\C/C=C\CC.C[S+](CC[C@H]([NH3+])C(=O)[O-])C[C@H]1O[C@@H](N2C=NC3=C2N=CN=C3N)[C@H](O)[C@@H]1O>>CC/C=C\C/C=C\C/C=C\CCCCCCCC(=O)OC[C@H](COP(=O)([O-])OCC[NH+](C)C)OC(=O)CCCCCCC/C=C\C/C=C\C/C=C\CC.NC1=NC=NC2=C1N=CN2[C@@H]1O[C@H](CSCC[C@H]([NH3+])C(=O)[O-])[C@@H](O)[C@H]1O.[H+]
Status: approved, chemically balanced.
Gene Ontology function: GO:0000773 phosphatidyl-N-methylethanolamine N-methyltransferase activity
Specific form of: a 1,2-diacyl-sn-glycero-3-phospho-N-methylethanolamine + S-adenosyl-L-methionine = a 1,2-diacyl-sn-glycero-3-phospho-N,N-dimethylethanolamine + S-adenosyl-L-homocysteine + H(+) (RHEA:32735)

Enzymes curated in Swiss-Prot (4 proteins, 4 organisms):
- Bos taurus (Bovine): PEMT, Phosphatidylethanolamine N-methyltransferase (Q7YRH6; physiological direction left-to-right; by similarity)
- Homo sapiens (Human): PEMT, Phosphatidylethanolamine N-methyltransferase (Q9UBM1; physiological direction left-to-right; by similarity)
- Mus musculus (Mouse): Pemt, Phosphatidylethanolamine N-methyltransferase (Q61907; physiological direction left-to-right; by similarity)
- Rattus norvegicus (Rat): Pemt, Phosphatidylethanolamine N-methyltransferase (Q08388; physiological direction left-to-right; curator inference; PMID:3182818)

Literature: PMID:3182818
